A KEGG ortholog group

Functional classification:
- KEGG Orthology (KO) > Brite Hierarchies > Protein families: genetic information processing > Ribosome biogenesis
- Ribosome biogenesis > Eukaryotic type > 90S particles > Other 90S particles

The ortholog described above: multiple RNA-binding domain-containing protein 1
KEGG ortholog K14787
Symbol: MRD1, RBM19

Genes in model organisms:
- Homo sapiens (human): RBM19
- Mus musculus (house mouse): Rbm19
- Drosophila melanogaster (fruit fly): CG3335
- Caenorhabditis elegans (nematode): rbd-1
- Saccharomyces cerevisiae (budding yeast): MRD1
- Arabidopsis thaliana (thale cress): AT4G19610, AT5G08695
- Rattus norvegicus (rat): Rbm19
- Danio rerio (zebrafish): rbm19
- Schizosaccharomyces pombe (fission yeast): mrd1
- Oryza sativa japonica (Japanese rice): 4336958

Cross-references:
- COG: COG0724

References:
- Jin SB et al. Mrd1p is required for processing of pre-rRNA and for maintenance of steady-state levels of 40 S ribosomal subunits in yeast. J Biol Chem 277:18431-9 (2002) PMID:11884397
